OR4D6 (Homo sapiens): relations recorded in Comparative Toxicogenomics Database
Pathway Commons computed the links between genes from records about chemicals. Many just mean that two genes share a chemical or a treatment in the cited papers.

OR4D6 is affected by Arsenic [PMID 25304211]; CGP 52608 [PMID 28238834]; Nicotine [PMID 28065790]; atrazine [PMID 22378314]; benzo[a]pyrene [PMID 27901495]; flavouring agent [PMID 28065790]; glycerol [PMID 28065790]; propane-1,2-diol [PMID 28065790].
OR4D6 is in a complex with RORA.